protocadherin gamma subfamily C
KEGG ortholog K16497
Symbol: PCDHGC

Pathways
- Cadherin signaling (map04519)

Diseases
- Neurodevelopmental disorder with microcephaly (H02461)

Functional classification
- KEGG Orthology (KO) > Brite Hierarchies > Protein families: signaling and cellular processes > Cell adhesion molecules
- Cell adhesion molecules > Cadherins > Protocadherins

Genes in model organisms
- Homo sapiens (human): PCDHGC3, PCDHGC5, PCDHGC4
- Mus musculus (house mouse): Pcdhgc3, Pcdhgc4, Pcdhgc5
- Rattus norvegicus (rat): Pcdhgc3, Pcdhgc5
- Danio rerio (zebrafish): pcdh1g33, 103911742, pcdh1g22, pcdh1g27, pcdh1g28, pcdh1g26, pcdh1g29, pcdh1g30, pcdh1g31, pcdh1g32

References
- Wu Q and Maniatis T. A striking organization of a large family of human neural cadherin-like cell adhesion genes. Cell 97:779-90 (1999) PMID:10380929
- Yagi T and Takeichi M. Cadherin superfamily genes: functions, genomic organization, and neurologic diversity. Genes Dev 14:1169-80 (2000) PMID:10817752
